3'(R)-O-beta-D-glucopyranosyl-3',4'-dihydroxanthyletin
Homo sapiens, Comparative Toxicogenomics Database, MeSH C498946

Interactions in context:
- 3'(R)-O-beta-D-glucopyranosyl-3',4'-dihydroxanthyletin inhibits the reaction [[Tetradecanoylphorbol Acetate co-treated with Calcimycin] results in increased expression of IL6 mRNA] (PMID 30496664)

Effects on cell and tissue processes:
- 3'(R)-O-beta-D-glucopyranosyl-3',4'-dihydroxanthyletin inhibits the reaction [[Tetradecanoylphorbol Acetate co-treated with Calcimycin] results in increased histamine secretion by mast cell], in Mast Cells, Cell Line (PMID 30496664)
